NAD+ biosynthesis pathways
NAD+ Metabolism and Regulation: Lessons From Yeast. Trevor Croft, et al. Biomolecules. 2020 Feb;10(2):330. PMC7072712, F1

NAD+ biosynthesis pathways. In yeast cells, NAD+ can be made by salvaging precursors such as NA, NAM and NR or by de novo synthesis from tryptophan. Yeast cells also release and re-uptake these precursors. The de novo NAD+synthesis (left panel) is mediated by Bna proteins (Bna2,7,4,5,1) leading to the production of NaMN. This pathway is inactive when NAD+ is abundant. The NA/NAM salvage pathway (center panel) also produces NaMN, which is then converted to NaAD and NAD+ by Nma1/2 and Qns1, respectively. NR salvage (right panel) connects to the NA/NAM salvage pathway by Urh1, Pnp1 and Meu1. NR turns into NMN by Nrk1, which is then converted to NAD+ by Nma1, Nma2 and Pof1. This model centers on NA/NAM salvage (highlighted with bold black arrows) because most yeast growth media contain abundant NA. Cells can also salvage NaR by converting it to NA or NaMN. For simplicity, NaR salvaging is not shown in this figure. Arrows with dashed lines indicate the mechanisms of these pathways remain unclear. NA, nicotinic acid. NAM, nicotinamide. NR, nicotinamide riboside. NaR, nicotinic acid riboside. QA, quinolinic acid. L-TRP, L-tryptophan. NFK, N-formylkynurenine. L-KYN, L-kynurenine. 3-HK, 3-hydroxykynurenine. 3-HA, 3-hydroxyanthranilic acid. NaMN, nicotinic acid mononucleotide. NaAD, deamido-NAD+. NMN, nicotinamide mononucleotide. Abbreviations of protein names are shown in parentheses. Bna2, tryptophan 2,3-dioxygenase. Bna7, kynurenine formamidase. Bna4, kynurenine 3-monooxygenase. Bna5, kynureninase. Bna1, 3-hydroxyanthranilate 3,4-dioxygenase. Bna6, quinolinic acid phosphoribosyltransferase. Nma1/2, NaMN/NMN adenylyltransferase. Qns1, glutamine-dependent NAD+ synthetase. Npt1, nicotinic acid phosphoribosyltransferase. Pnc1, nicotinamide deamidase. Sir2 family, NAD+-dependent protein deacetylases. Urh1, Pnp1 and Meu1, nucleosidases. Nrk1, NR kinase. Isn1 and Sdt1, nucleotidases. Pho8 and Pho5, phosphatases. Pof1, NMN adenylyltransferase. Tna1, NA and QA transporter. Nrt1, NR transporter.

Text mining of the figure suggests these Homo sapiens genes: SLC25A33, SLC17A1, FMR1, NMRK1
